MNXR122349: RXN-8516.c

Reaction: levopiramadiene-diol = levopimaradienal + H2O
Mass and charge balanced.
Compounds:
- levopiramadiene-diol (MNXM12103; metacycM:CPD-8706), C20H32O2, charge 0, SMILES CC(C)C1=CC[C@H]2C(=C1)CCC1[C@](C)(C(O)O)CCC[C@@]12C
- levopimaradienal (MNXM734867; metacycM:CPD-8707), C20H30O, charge 0, SMILES CC(C)C1=CC[C@H]2C(=C1)CCC1[C@]2(C)CCC[C@@]1(C)C=O
- H2O (WATER; mnx:WATER), H2O, charge 0, SMILES [H]O[H]

The same reaction in each source database:
- MetaCyc RXN-8516: levopiramadiene-diol => levopimaradienal + H2O
- ModelSEED rxn24973 (RXN-8516.c): levopiramadiene-diol = H2O + levopimaradienal
